HPS4 (Hermansky-Pudlak syndrome 4)
Signalling relations curated in SPIKE. Organism: Homo sapiens.

- Interacts with: AP3B1 (IP) [PMID 12756248]; HPS1 (Y2H) [PMID 17145710]; RAC1 (Y2H) [PMID 20936779]